2-methyl-2-butanol (cpd34262) in ModelSEED biochemistry

formula C5H12O, charge 0, mass 88.149; SMILES CCC(C)(C)O; InChIKey MSXVEPNJUHWQHW-UHFFFAOYSA-N

Synonyms: 1,1-dimethyl-1-propanol; 2-methyl-butan-2-ol; 2-methylbutan-2-ol; 2M2B; 3-methylbutan-3-ol; tert-amyl alcohol; tert-amylalcohol; TAA

MetaCyc CPD-19059; ChEBI 132750

Consumed in:
- NADPH + O2 + H+ + 2-methyl-2-butanol => 2 H2O + NADP + methylbutenol (rxn41085, EC 1.14.19.48)
- NADPH + O2 + H+ + 2-methyl-2-butanol => H2O + NADP + 2-methyl-1,2-butanediol (rxn41236, EC 1.14.13.M41)
- NADPH + O2 + H+ + 2-methyl-2-butanol => H2O + NADP + 2-methyl-butan-2,3-diol (rxn44779)
- NADPH + O2 + H+ + 2-methyl-2-butanol => H2O + NADP + 3-methyl-1,3-butanediol (rxn45637)